Aromatic Acid Breakdown in Escherichia coli CFT073
Subsystem of ic_1306, a genome-scale metabolic model of Escherichia coli CFT073. It holds 1 reaction and 4 genes.

reaction | equation | compartment | EC | gene rule | PMID
PACt1: Phenylacetic acid transport via outer membrane porin | Phenylacetic acid [extracellular space] <=> Phenylacetic acid [periplasm] | several | - | C_RS01780 or C_RS05045 or C_RS08560 or C_RS13075 | -